(Gal)2 (GlcNAc)5 (LFuc)1 (Man)3
KEGG glycan G02202

## Properties
- Mass: 1990.8
- Composition: (Gal)2 (GlcNAc)5 (LFuc)1 (Man)3

## Cross-references
- CCSD
- GlyTouCan: G30115SP
- JCGGDB: JCGG-STR009276
